Text mining of the figure suggests these Homo sapiens genes: TNFSF10, TNFRSF10A, TNFRSF10B, BAD, BCL2, TP53, BAX

Caption: The effect of apigenin on extrinsic pathway of apoptosis.
Paper: Apigenin as Tumor Suppressor in Cancers: Biotherapeutic Activity, Nanodelivery, and Mechanisms With Emphasis on Pancreatic Cancer. Milad Ashrafizadeh, et al. Front Chem. 2020;8:829. PMC7593821, F4
Pathway figure: Effect of apigenin on extrinsic pathway of apoptosis
